Pathway figure: Serum Proteomics Based Discovery Of Predictive Biomarkers Of Response To Androgen Deprivation Therapy In Advanced Prostate Cancer
Paper: Serum Proteomics Based Discovery Of Predictive Biomarkers Of Response To Androgen Deprivation Therapy In Advanced Prostate Cancer. Manish Kohli, et al. Clin Genitourin Cancer. ;17(4):248-253.e7. PMC6660363, F2
Text mining of the figure suggests these Homo sapiens genes: HP, AHSG, HBB, HSD17B7, STAT3, KRT1, LEMD3, AFP, LPA, TGFB1, SPINT2, PIGR, MUC5B, KRT17, ITIH3, COMP, APOA4, RPN2, MXD4, ECM1

Caption: Pathway Enrichment Network Results of 47 proteins after comparing Post-ADT proteome with failure proteome (from the above Venn diagram (areas G + C) showing beta estradiol (red box) as a key gene implicated in the pathway network analysis (P value less than 10E-30 considered significant).Green: signifies decrease in protein abundance in the comparisonRed: signifies Increase in protein abundance
